Ortholog: urea transport system substrate-binding protein
KEGG ortholog K11959
Symbol: urtA

[Pathways]
  ABC transporters (map02010)

[Functional classification]
  KEGG Orthology (KO) > Brite Hierarchies > Protein families: signaling and cellular processes > Transporters
  Transporters > ABC transporters, prokaryotic type > Phosphate and amino acid transporters > Urea transporter

[Genes in model organisms]
  Pseudomonas aeruginosa PAO1: PA4858
  Synechocystis sp. PCC 6803: amiC

[Cross-references]
  COG: COG0683
  TC: 3.A.1.4.4 3.A.1.4.5

[References]
  Valladares A et al. An ABC-type, high-affinity urea permease identified in cyanobacteria. Mol Microbiol 43:703-15 (2002) doi:10.1046/j.1365-2958.2002.02778.x
  Beckers G et al. Molecular identification of the urea uptake system and transcriptional analysis of urea transporter- and urease-encoding genes in Corynebacterium glutamicum. J Bacteriol 186:7645-52 (2004) doi:10.1128/JB.186.22.7645-7652.2004
